# AZD1678
Type: synthetic organic

Targets:
1. CCR4 [Ccr4] (antagonist; pIC50 9.0; mouse; PMID 28947948)
2. CCR4 [Ccr4] (antagonist; pIC50 9.0; rat; PMID 28947948)
3. CCR4 (antagonist; pIC50 8.5; dog; PMID 28947948)
4. CCR4 [CCR4] (antagonist; pIC50 8.6; human; PMID 28947948)